A KEGG ortholog group

Diseases:
Intervertebral disc disease (H02539)

Functional classification:
KEGG Orthology (KO) > Brite Hierarchies > Protein families: signaling and cellular processes > Domain-containing proteins not elsewhere classified
Domain-containing proteins not elsewhere classified > Thrombospondin domain-containing proteins > Other thrombospondin domain-containing proteins

The ortholog described above: cartilage intermediate layer protein
KEGG ortholog K24436
Symbol: CILP

Genes in model organisms:
Homo sapiens (human): CILP2, CILP
Mus musculus (house mouse): Cilp, Cilp2
Rattus norvegicus (rat): Cilp2, Cilp
Danio rerio (zebrafish): cilp, cilp2

References:
Lorenzo P et al. Cloning and deduced amino acid sequence of a novel cartilage protein (CILP) identifies a proform including a nucleotide pyrophosphohydrolase. J Biol Chem 273:23469-75 (1998) PMID:9722584
Johnson K et al. One of two chondrocyte-expressed isoforms of cartilage intermediate-layer protein functions as an insulin-like growth factor 1 antagonist. Arthritis Rheum 48:1302-14 (2003) doi:10.1002/art.10927
